Reaction class: C1b-C2a:O2b-*:C1y-C2b; C1y-C2b:C1y-*:C1b+C1z-C2a+C1d; C1y-C2b:C1y-*:C1z+C2b-C1d+C2b; C2c-C1c:*-*:C1a+C1b+C2b-C1a+C1b+C2b
KEGG reaction class RC03077 (atom-type changes at the reaction centre, the different atoms and the matched atoms)

Substrate-product pairs:
- Presqualene diphosphate / C30 Botryococcene

Reactions:
- C30 Botryococcene + NADP+ + Diphosphate <=> Presqualene diphosphate + NADPH + H+ (R10194)
